MNXR187238: type III site-specific deoxyribonuclease

Reaction: Double-Stranded-DNAs (MNXM732080) + H2O (WATER) = Double-Stranded-DNA-with-terminal-PO4s (MNXM740849)
Not balanced or not checked.
Compounds:
- Double-Stranded-DNAs (MNXM732080; seedM:cpd26983), C30H42O38P8*10, charge -8, SMILES [*]OP(=O)([O-])OC[C@H]1O[C@@H]([*])C[C@@H]1OP(=O)([O-])OC[C@H]1O[C@@H]([*])C[C@@H]1OP(=O)([O-])OC[C@H]1O[C@@H]([*])C[C@@H]1OP(=O)([O-])O[*].[*]OP(=O)([O-])OC[C@H]1O[C@@H]([*])C[C@@H]1OP(=O)([O-])OC[C@H]1O[C@@H]([*])C[C@@H]1OP(=O)([O-])OC[C@H]1O[C@@H]([*])C[C@@H]1OP(=O)([O-])O[*]
- H2O (WATER; mnx:WATER), H2O, charge 0, SMILES [H]O[H]
- Double-Stranded-DNA-with-terminal-PO4s (MNXM740849; seedM:cpd26982), C30H42O38P8*8, charge -10, SMILES [*]OP(=O)([O-])O[C@H]1C[C@H]([*])O[C@@H]1COP(=O)([O-])O[C@H]1C[C@H]([*])O[C@@H]1COP(=O)([O-])O[C@H]1C[C@H]([*])O[C@@H]1COP(=O)([O-])[O-].[*]OP(=O)([O-])O[C@H]1C[C@H]([*])O[C@@H]1COP(=O)([O-])O[C@H]1C[C@H]([*])O[C@@H]1COP(=O)([O-])O[C@H]1C[C@H]([*])O[C@@H]1COP(=O)([O-])[O-]
EC numbers: 3.1.21.5 (type III site-specific deoxyribonuclease)

The same reaction in each source database:
- ModelSEED rxn47053: H2O + Double-Stranded-DNAs = Double-Stranded-DNA-with-terminal-PO4s
